One subsystem of Oliveira2022 - GSM Model of the Xylella fastidiosa’s_iMS508 (BioModels MODEL2205020002), a genome-scale metabolic model of Xylella fastidiosa: 22 reactions and 21 genes.

1. L-Arogenate=>L-Phenylalanine+H2O+CO2, EC 4.2.1.91, 4.2.1.51
   L-Arogenate → L-Phenylalanine + CO2 + H2O  (cytoplasmic)
   Genes: B9J09_RS03380
   KEGG R00691

2. L-Phenylalanine+2-Oxoglutarate<=>Phenylpyruvate+L-Glutamate, EC 2.6.1.57, 2.6.1.5, 2.6.1.1, 2.6.1.9
   L-Phenylalanine + 2-Oxoglutarate ⇌ Phenylpyruvate + L-Glutamate  (cytoplasmic)
   Genes: B9J09_RS00150
   KEGG R00694

3. L-Tyrosine+2-Oxoglutarate<=>3-(4-Hydroxyphenyl)pyruvate+L-Glutamate, EC 2.6.1.57, 2.6.1.5, 2.6.1.1, 2.6.1.9
   2-Oxoglutarate + L-Tyrosine ⇌ 3-(4-Hydroxyphenyl)pyruvate + L-Glutamate  (cytoplasmic)
   Genes: B9J09_RS00150
   KEGG R00734

4. ATP+Shikimate=>ADP+Shikimate3-phosphate, EC 2.7.1.71
   Shikimate + ATP → ADP + Shikimate 3-phosphate  (cytoplasmic)
   Genes: B9J09_RS08055
   KEGG R02412

5. Phosphoenolpyruvate+Shikimate3-phosphate=>Orthophosphate+5-O-(1-Carboxyvinyl)-3-phosphoshikimate, EC 2.5.1.19
   Phosphoenolpyruvate + Shikimate 3-phosphate → 5-O-(1-Carboxyvinyl)-3-phosphoshikimate + Orthophosphate  (cytoplasmic)
   Genes: B9J09_RS03385
   KEGG R03460

6. 5-O-(1-Carboxyvinyl)-3-phosphoshikimate=>Chorismate+Orthophosphate, EC 4.2.3.5
   5-O-(1-Carboxyvinyl)-3-phosphoshikimate → Orthophosphate + Chorismate  (cytoplasmic)
   Genes: aroC
   KEGG R01714

7. Chorismate+Ammonia=>Anthranilate+Pyruvate+H2O, EC 4.1.3.27
   Ammonia + Chorismate → Anthranilate + H2O + Pyruvate  (cytoplasmic)
   Genes: (B9J09_RS00925 and B9J09_RS00920) or (B9J09_RS05105 and B9J09_RS00920) or (B9J09_RS05105 and B9J09_RS05110) or (B9J09_RS00925 and B9J09_RS05110)
   KEGG R00985

8. Chorismate<=>3-Hydroxybenzoate+Pyruvate, EC 4.1.3.45
   Chorismate ⇌ 3-Hydroxybenzoate + Pyruvate  (cytoplasmic)
   Genes: B9J09_RS10630
   KEGG R10597

9. Anthranilate+5-Phospho-alpha-D-ribose1-diphosphate=>N-(5-Phospho-D-ribosyl)anthranilate+Diphosphate, EC 2.4.2.18
   Anthranilate + 5-Phospho-alpha-D-ribose 1-diphosphate → Diphosphate + N-(5-Phospho-D-ribosyl)anthranilate  (cytoplasmic)
   Genes: B9J09_RS00930
   KEGG R01073

10. N-(5-Phospho-D-ribosyl)anthranilate<=>1-(2-Carboxyphenylamino)-1-deoxy-D-ribulose5-phosphate, EC 5.3.1.24
   N-(5-Phospho-D-ribosyl)anthranilate ⇌ 1-(2-Carboxyphenylamino)-1-deoxy-D-ribulose 5-phosphate  (cytoplasmic)
   Genes: B9J09_RS07895
   KEGG R03509

11. 1-(2-Carboxyphenylamino)-1-deoxy-D-ribulose5-phosphate=>Indoleglycerolphosphate+CO2+H2O, EC 4.1.1.48
   1-(2-Carboxyphenylamino)-1-deoxy-D-ribulose 5-phosphate → CO2 + H2O + Indoleglycerol phosphate  (cytoplasmic)
   Genes: B9J09_RS00935
   KEGG R03508

12. L-Serine+Indoleglycerolphosphate<=>L-Tryptophan+D-Glyceraldehyde3-phosphate+H2O, EC 4.2.1.20
   L-Serine + Indoleglycerol phosphate ⇌ D-Glyceraldehyde 3-phosphate + L-Tryptophan + H2O  (cytoplasmic)
   Genes: B9J09_RS07885 and B9J09_RS07890
   KEGG R02722

13. Chorismate<=>Prephenate, EC 5.4.99.5
   Chorismate ⇌ Prephenate  (cytoplasmic)
   Genes: B9J09_RS03380
   KEGG R01715

14. Prephenate+NAD+=>3-(4-Hydroxyphenyl)pyruvate+CO2+NADH+H+, EC 1.3.1.12
   NAD+ + Prephenate → 3-(4-Hydroxyphenyl)pyruvate + CO2 + NADH + H+  (cytoplasmic)
   Genes: B9J09_RS03315
   KEGG R01728

15. Prephenate=>Phenylpyruvate+H2O+CO2, EC 4.2.1.91, 4.2.1.51
   Prephenate → Phenylpyruvate + CO2 + H2O  (cytoplasmic)
   Genes: B9J09_RS03380
   KEGG R01373

16. Chorismate+L-Glutamine=>Anthranilate+Pyruvate+L-Glutamate, EC 4.1.3.27
   L-Glutamine + Chorismate → Anthranilate + L-Glutamate + Pyruvate  (cytoplasmic)
   Genes: (B9J09_RS00925 and B9J09_RS00920) or (B9J09_RS05105 and B9J09_RS00920) or (B9J09_RS05105 and B9J09_RS05110) or (B9J09_RS00925 and B9J09_RS05110)
   KEGG R00986

17. Chorismate<=>Prephenate, EC 5.4.99.5
   Chorismate ⇌ Prephenate  (periplasmic)
   Genes: B9J09_RS09015
   KEGG R01715

18. Oxaloacetate+L-Arogenate=>L-Aspartate+Prephenate, EC 2.6.1.57, 2.6.1.78
   Oxaloacetate + L-Arogenate → L-Aspartate + Prephenate  (cytoplasmic)
   Genes: B9J09_RS00150
   KEGG R01731

19. Shikimate+NADP+<=>3-Dehydroshikimate+NADPH+H+, EC 1.1.1.282, 1.1.1.25
   Shikimate + NADP+ ⇌ 3-Dehydroshikimate + NADPH + H+  (cytoplasmic)
   Genes: B9J09_RS02465
   KEGG R02413

20. 3-Dehydroquinate<=>3-Dehydroshikimate+H2O, EC 4.2.1.10
   3-Dehydroquinate ⇌ 3-Dehydroshikimate + H2O  (cytoplasmic)
   Genes: aroQ
   KEGG R03084

21. Phosphoenolpyruvate+D-Erythrose4-phosphate+H2O=>2-Dehydro-3-deoxy-D-arabino-heptonate7-phosphate+Orthophosphate, EC 2.5.1.54
   D-Erythrose 4-phosphate + Phosphoenolpyruvate + H2O → 2-Dehydro-3-deoxy-D-arabino-heptonate 7-phosphate + Orthophosphate  (cytoplasmic)
   Genes: B9J09_RS00100
   KEGG R01826

22. 2-Dehydro-3-deoxy-D-arabino-heptonate7-phosphate=>3-Dehydroquinate+Orthophosphate, EC 4.2.3.4
   2-Dehydro-3-deoxy-D-arabino-heptonate 7-phosphate → 3-Dehydroquinate + Orthophosphate  (cytoplasmic)
   Genes: aroB
   KEGG R03083

Subsystem: Phenylalanine, tyrosine and tryptophan biosynthesis